1,2,5,6-tetrabromocyclooctane
Oryzias latipes, Comparative Toxicogenomics Database, MeSH C540596

1,2,5,6-tetrabromocyclooctane results in increased expression of mRNA:
- ABCA12, ABCB4, ABRAA, ACSL3A, ANKRD52A, ARHGAP5, ATRN, C1QTNF4, CAMK2A, CAPN12, CEBPB, CEL, CELA1, CFL1L, CPA1, CPA4, CPB1, DBPB, DNER, EGR1, ELOVL7A, EPGN, ERBB3A, FA2H, FAM120C, FN1B, FOSB, G6PC1A.2, GDF11, GPR37L1B, GRHL1, HCE, HNF4G, HSF2, HSPA4A, ISYNA1, ITGB3A, ITGB4, JUNBB, KIAA1549LA, LARP4B, LMCD1, LRRC4BA, MAL, MC6AST2, MGLL, MST1RB, NPAS4A, NPHS1, PER1B, PER3, PERP, PKD1A, PKHD1L1.1, PLCB3, PORB, PPM1E, RAB11AL, RFTN1A, RH50, SERPINH1B, SLC1A5, TBKBP1, TEKT4, TMPRSS13A, VAMP2, XPR1A (PMID 27322799)
- CYP3A, VIT-6 (PMID 25646719)

1,2,5,6-tetrabromocyclooctane results in decreased expression of protein:
- ACAA2, ACO2, ADSS1, AHCY, AK1, APOA4A, APOBB.1, ARHGDIA, ATIC, ATP1A3B, ATP2A1, ATP2A1L, ATP2A2A, ATP2A2B, ATP2A3, CAMK2A, CAMK2B1, CAMK2D1, CAMK2D2, CAMK2G2, CAPZA1B, CKBA, CKMA, ECHS1, FABP10A, FABP4B, FLNA, GATM, GNB1B, GOT2B, IDH2, MDH1, MKNK2B, P4HB, PCK2, PGK1, PSMA3, RPL11, RPL12, RPL21, RPL23, RPL7, RPS2, RPS3, RPS3A, RPS4X, RPS8A, SUB1B, SUCLG1, TCP1, TUBA1C, TUBA5, TUBB4BL, TUBB5, UBA1, VCL, YWHAE1, YWHAQ (PMID 27322799)

1,2,5,6-tetrabromocyclooctane results in decreased expression of mRNA:
- ACSS2L, AQP9B, ARL13A, ARL4D, ASB15B, ATOH7, ATP5L, ATP6V1F, BCO2B, CBX8A, CD9A, CDR2A, CKMT2, COL15A1B, CTDSPL3, DUSP5, GLRA4B, GNAT1, GNB3B, HPXA, HS2ST1B, KERA, KFH-G, KFH-R, MIR206, NDUFA2, NDUFS5, NR1D4A, OMPA, OPN1SW1, PDE6GB, RBM28, RCVRNA, RD3, RFTN2, RNF41L, RORCB, SERPINF1, SERPINF2B, TMEM47, TMEM67, TNPO3, TPH1A, TUT1, VSX1 (PMID 27322799)
- ANXA10, CYP17, ESR2, INHA, INHBA, STAR (PMID 25646719)

1,2,5,6-tetrabromocyclooctane results in increased expression of protein:
- ALDH16A1, AND2, ATP5F1B, CNDP2, CRYBA1A, CRYBA2B, CRYBB1, CRYBB1L1, CRYGN2, ECI1, G3BP1, GALCB, GAPDHS, GYG1B, HEXB, ISOC2, PABPC1A, PCNA, PRDX4, PSMA4, PSMB3, RAB7A, RACK1, RAD23AA, RBMX, RBP4, SERBP1B, SNRPD3L, SORD, UBA52, UBB (PMID 27322799)

1,2,5,6-tetrabromocyclooctane affects the expression of mRNA:
- ESR1 (PMID 25646719)

Effects on cell and tissue processes:
- 1,2,5,6-tetrabromocyclooctane affects embryo development ending in birth or egg hatching, in Embryo, Nonmammalian (PMID 27322799)
- 1,2,5,6-tetrabromocyclooctane affects hatching, in Ovum (PMID 27322799)
- 1,2,5,6-tetrabromocyclooctane affects regulation of heart rate, in Embryo, Nonmammalian, Heart (PMID 27322799)
- 1,2,5,6-tetrabromocyclooctane affects visual behavior (PMID 27322799)
